Possible mechanisms of estrogen/androgen action in the prevention of NAFLD/NASH
Differential effects of estrogen/androgen on the prevention of nonalcoholic fatty liver disease in the male rat. Hua Zhang, et al. J Lipid Res. 2013 Feb;54(2):345-357. PMC3588864, F7

Possible mechanisms of estrogen/androgen action in the prevention of NAFLD/NASH. The estrogen/ERα pathway mainly suppresses hepatic steatosis by decreasing lipogenesis in zone 3 through the induction of P-ACC and improving mitochondrial function by inhibiting proton leakage (closed arrows). The androgen/AR pathway mainly suppresses hepatic steatosis by increasing CPT-1-mediated β-oxidation in zone 1 and decreasing cholesterol synthesis (open arrows). Altogether, estrogen/androgen modulate hepatic lipid metabolism and subsequently normalize the mitochondrial function.

Possible Homo sapiens genes, matched automatically to the figure's text: F2, UCP2, HMGCR
